Rab5a: innate immunity interactions
Curated in InnateDB. Organism: Mus musculus.

- Eed interacts with Rab5a (physical association). coimmunoprecipitation, stem cell, embryo, PMID 24457600; affinity chromatography technology, PMID 24457600